PRKAR2B (Homo sapiens): relations recorded in Comparative Toxicogenomics Database
Pathway Commons computed the links between genes from records about chemicals. Many just mean that two genes share a chemical or a treatment in the cited papers.

PRKAR2B controls expression of BAX [PMID 35524977]; BCL2 [PMID 35524977].
PRKAR2B has its expression controlled by FGF2 [PMID 37664457]; INS [PMID 28628672]; PPARA [PMID 19710929]; TDRG1 [PMID 35524977].
PRKAR2B is affected by 17beta-estradiol [PMID 19619570]; 2,3,7,8-tetrachlorodibenzodioxine [PMID 19619570, 20106945, 26232522, 32109520, 33387578, 34747641]; 2-naphthylamine [PMID 18247414]; 3-isobutyl-1-methyl-7H-xanthine [PMID 28628672]; 4,4'-sulfonyldiphenol [PMID 27685785]; 8-Br-cAMP [PMID 22079614]; Arsenic [PMID 25304211]; Bisphenol B [PMID 34186270]; CGP 52608 [PMID 28238834]; Copper [PMID 20971185]; FR900359 [PMID 37730182]; N(alpha)-methyl-L-tryptophan [PMID 31054353]; Nicotine [PMID 18247414]; PhIP [PMID 20816883]; aflatoxin B1 [PMID 32234424]; aristolochic acid A [PMID 33212167]; benzo[a]pyrene [PMID 18247414, 20106945, 27901495]; bisphenol A [PMID 29275510, 30816183, 34186270]; butanal [PMID 26079696]; casticin [PMID 27862857]; cisplatin [PMID 27392435]; cobalt dichloride [PMID 19320972]; cyclosporin A [PMID 20106945]; dexamethasone [PMID 22733784, 25047013, 28628672]; doxorubicin [PMID 29803840, 35524977].
PRKAR2B is affected by folic acid [PMID 21867686, 25629700]; indometacin [PMID 28628672]; ivermectin [PMID 32959892]; microcystin-LR [PMID 29518473]; nickel sulfate [PMID 22714537]; paracetamol [PMID 29067470]; pentanal [PMID 26079696]; pirinixic acid [PMID 19710929]; potassium chromate [PMID 22714537]; sunitinib [PMID 31533062]; taurine [PMID 16579726]; trichostatin A [PMID 24935251]; triclosan [PMID 30510588]; urethane [PMID 28818685]; valproic acid [PMID 19101580, 22083351, 25716160, 29154799].
PRKAR2B is in a complex with RORA.